Relations of Homo sapiens RPL23AP74 in Comparative Toxicogenomics Database, through Pathway Commons

RPL23AP74 is affected by chloropicrin [PMID 26352163].